Reaction: CMP + an alpha-Kdo-(2->8)-alpha-Kdo-(2->4)-alpha-Kdo-(2->6)-lipid IVA + H(+) = an alpha-Kdo-(2->4)-alpha-Kdo-(2->6)-lipid IVA + CMP-3-deoxy-beta-D-manno-octulosonate
Mass and charge balanced.

The same reaction in each source database:
- Rhea: an alpha-Kdo-(2->4)-alpha-Kdo-(2->6)-lipid IVA + CMP-3-deoxy-beta-D-manno-octulosonate = an alpha-Kdo-(2->8)-alpha-Kdo-(2->4)-alpha-Kdo-(2->6)-lipid IVA + CMP + H(+)

Names: (Kdo)2-lipid IVA (2-8) 3-deoxy-D-manno-octulosonic acid transferase
EC numbers: 2.4.99.14 ((Kdo)2-lipid IVA (2-8) 3-deoxy-D-manno-octulosonic acid transferase)
Source identifiers: Rhea 73823
MetaNetX MNXR201992
